Text mining of the figure suggests these Drosophila melanogaster genes: min, na, fliE

Caption: Models for organization of CO2signaling pathways. Two alternative models for architecture of CO2response pathways are shown. A model with distinct nonneuronal CO2 sensors that each modulate immune and other downstream effects, such as Na,K-ATPase endocytosis, is shown in blue. A model in which a single CO2 sensor leads to a branched pathway is shown in red. Genes and responses known to be conserved in CO2signaling between mammals and Drosophila are shown in green.
Paper: Focused Screening Identifies Evoxine as a Small Molecule That Counteracts CO2-Induced Immune Suppression. Iiro Taneli Helenius, et al. J Biomol Screen. ;21(4):363-371. PMC5096368, Figure 4
Pathway figure: Models for organization of CO2signaling pathways
